Organism: Shewanella baltica (strain OS195)

Member: Phosphate acyltransferase, gene plsX (Sbal195_1756), UniProt A9KXI8, EC 2.3.1.274
  a fatty acyl-[ACP] + phosphate = an acyl phosphate + holo-[ACP] [RHEA:42292]
  Location: Cytoplasm
  Function: Catalyzes the reversible formation of acyl-phosphate (acyl-PO(4)) from acyl-[acyl-carrier-protein] (acyl-ACP). This enzyme utilizes acyl-ACP as fatty acyl donor, but not acyl-CoA.
  Evidence for the pathway: by sequence model
Member: Glycerol-3-phosphate acyltransferase, gene plsY (Sbal195_1226), UniProt A9L5I4, EC 2.3.1.275
  an acyl phosphate + sn-glycerol 3-phosphate = a 1-acyl-sn-glycero-3-phosphate + phosphate [RHEA:34075]
  Location: Cell inner membrane; Multi-pass membrane protein
  Evidence for the pathway: by sequence model

Pathway: phospholipid metabolism (lipid metabolism) in Shewanella baltica (strain OS195).
